PCDH1 protein (gene PCDH1, UniProt A4IFK1, BMDBP02730)

Organism: Bos taurus
Type: enzyme
General function: Involved in calcium ion binding

Associated metabolites:
Calcium